Reaction: L-phenylalanine carboxy-lyase (oxidative-deaminating)
KEGG reaction R11918

Equation
L-Phenylalanine + Oxygen + H2O <=> Phenylacetaldehyde + CO2 + Ammonia + Hydrogen peroxide

Compounds
* H2O (C00001, H2O)
* Oxygen (C00007, O2)
* CO2 (C00011, CO2)
* Ammonia (C00014, NH3)
* Hydrogen peroxide (C00027, H2O2)
* L-Phenylalanine (C00079, C9H11NO2)
* Phenylacetaldehyde (C00601, C8H8O)

Substrate-product pairs
* L-Phenylalanine / Phenylacetaldehyde (RC03515)

Pathways
* Phenylalanine metabolism (map00360)
* Metabolic pathways (map01100)

Enzymes
* phenylacetaldehyde synthase (EC 4.1.1.109)

Orthologs
* phenylacetaldehyde synthase (PAAS, K22328)

Cross-references
* RHEA: 55535
